Organisms with evidence: Comamonas testosteroni
Source: MetaCyc
The source copy stores no step order; order and directions below are inferred from shared metabolites.

Steps:
1. H+ + 4-methylbenzoate + oxygen + NADH => 4-carboxybenzyl alcohol + H2O + NAD+ (EC 1.14.99.-)
   enzyme: 4-toluene-carboxylate monooxygenase [Comamonas testosteroni], encoded by tsaM (P94679) + tsaB (P94680)
2. 4-carboxybenzyl alcohol + NAD+ <=> H+ + 4-carboxybenzaldehyde + NADH (EC 1.1.1.M5)
   enzyme: 4-carboxybenzyl alcohol dehydrogenase [Comamonas testosteroni], encoded by tsaC (P94681)
3. 4-carboxybenzaldehyde + NAD+ + H2O <=> 2 H+ + terephthalate + NADH (EC 1.2.1.-)
   enzyme: 4-carboxybenzaldehyde dehydrogenase [Comamonas testosteroni], encoded by tsaD (P94682)

Genes (4): tsaM, tsaB, tsaC, tsaD

Pathway name: 4-toluenecarboxylate degradation

Identifier: 4TOLCARBDEG-PWY
Synonyms: 4-toluenecarboxylate degradation,4-toluate degradation
Pathway class: Aromatic Compound Degradation
Expected taxonomic range: Pseudomonadota
